SLC39A7 (solute carrier family 39 (zinc transporter), member 7)
Signalling relations curated in SPIKE. Organism: Homo sapiens.

- Interacts with: CD40 (Y2H) [PMID 17145710, 17353931]; RGS20 (Y2H) [PMID 17145710, 17353931]